# ubiquitin-protein ligase E3 D
KEGG ortholog K20803
Symbol: UBE3D
EC: 2.3.2.26

Functional classification:
- KEGG Orthology (KO) > Brite Hierarchies > Protein families: genetic information processing > Ubiquitin system
- Enzymes > 2. Transferases > 2.3  Acyltransferases > 2.3.2  Aminoacyltransferases > 2.3.2.26  HECT-type E3 ubiquitin transferase
- Ubiquitin system > Ubiquitin ligases (E3) > HECT type E3

Genes in model organisms:
- Homo sapiens (human): UBE3D
- Mus musculus (house mouse): Ube3d
- Drosophila melanogaster (fruit fly): CG7326
- Saccharomyces cerevisiae (budding yeast): IPA1
- Rattus norvegicus (rat): Ube3d
- Danio rerio (zebrafish): ube3d

References:
- Kobirumaki F et al. A novel UbcH10-binding protein facilitates the ubiquitinylation of cyclin B in vitro. J Biochem 137:133-9 (2005) PMID:15749827
